Rubisco-trimethylated-lysine (cpd30789) in ModelSEED biochemistry

formula C9H20N2OR2, charge 2; SMILES *[NH2+][C@@H](CCCC[N+](C)(C)C)C(*)=O

Synonyms: Fructose-BisPO4-Aldolase-Tri-Me-Lysine; H3K27me3; H3K36me3; H3K4me3; H3K79me3; H3K9me3; H4K20me3; N(6),N(6),N(6)-trimethyl-L-lysine residue

MetaCyc Fructose-BisPO4-Aldolase-Tri-Me-Lysine, Histone-H3-K27m3, Histone-H3-K36m3; ChEBI 61961

Formed in:
- 3 S-Adenosyl-L-methionine + BCCP-monomers <=> 3 S-Adenosyl-homocysteine + 3 H+ + Rubisco-trimethylated-lysine (rxn41402, EC 2.1.1.127, 2.1.1.259)
- S-Adenosyl-L-methionine + Protein N6,N6-dimethyl-L-lysine <=> S-Adenosyl-homocysteine + H+ + Rubisco-trimethylated-lysine (rxn57021)
Consumed in:
- O2 + 2-Oxoglutarate + Rubisco-trimethylated-lysine <=> CO2 + Succinate + Formaldehyde + Protein N6,N6-dimethyl-L-lysine (rxn57839)
- 2 O2 + 2 2-Oxoglutarate + Rubisco-trimethylated-lysine <=> 2 CO2 + 2 Succinate + 2 Formaldehyde + CPD-8581 (rxn58481)
- 3 O2 + 3 2-Oxoglutarate + Rubisco-trimethylated-lysine <=> 3 CO2 + 3 Succinate + 3 Formaldehyde + BCCP-monomers (rxn58796)